A human signalling or metabolic network element (an asterisk marks a variant)

[Definition]
(Capmatinib,Tepotinib) -| MET*

[Steps]
(1) (Capmatinib,Tepotinib) ((Capmatinib hydrochloride (USAN), Tepotinib hydrochloride (USAN))) inhibits MET*.

[Variants]
- 4233v4  MET exon 14 skipping

[Perturbants]
- D10891  Capmatinib hydrochloride
- D11073  Tepotinib hydrochloride

[Genes]
- MET; MET proto-oncogene, receptor tyrosine kinase (GeneID 4233)

Name of this network: Tyrosine kinase inhibitor to MET exon 14 skipping
KEGG network element N10024, Homo sapiens
Type: Drug target

[Network maps]
- ERK signaling (nt06210)
- Non-small cell lung cancer (nt06266)
- PI3K signaling (nt06214)

[References]
- Van Der Steen N et al. cMET Exon 14 Skipping: From the Structure to the Clinic. J Thorac Oncol 11:1423-32 (2016) doi:10.1016/j.jtho.2016.05.005
- Drilon A et al. Targeting MET in Lung Cancer: Will Expectations Finally Be MET? J Thorac Oncol 12:15-26 (2017) doi:10.1016/j.jtho.2016.10.014
